The Lokiarchaeota-specific 4 TMS Protein (Lok4P) Family (TC 9.B.340)
============================================================

Transporter Classification Database family. Class 9: Incompletely Characterized Transport Systems; subclass 9.B: Putative transport proteins.

The Lokiarchaeota-specific 4 TMS Protein (Lok4P) Family

These proteins are found only in Lokiarchaea and have 4 to 6 TMSs, sometimes followed by a hydrophilic domain. The hydrophobic peaks 2 and 5 in the 6 TMS assignment are small and may not be TMSs.